S-methyl-5-thio-alpha-D-ribose 1-phosphate degradation
Source: HumanCyc, through Pathway Commons. Organism: Homo sapiens.
Pathway Commons derived these pairs by rule from the database's reactions. Any PMIDs belong to those reactions, and may not test the pair.

Relations between its molecules:
ADI1 catalyses a step that precedes the step catalysed by KYAT1.
APIP catalyses a step that precedes the step catalysed by ENOPH1 [PMID 15843022, 24367089].
ENOPH1 catalyses a step that precedes the step catalysed by ADI1 [PMID 15843022, 17786183].
MRI1 catalyses a step that precedes the step catalysed by APIP [PMID 24367089].
4-methylthio-2-oxobutanoate is consumed under control of KYAT1.
2-hydroxy-5-(methylsulfanyl)-3-oxopent-1-enyl phosphate is consumed under control of ENOPH1.
L-glutamine zwitterion is consumed under control of KYAT1 [PMID 7883047, 8294935, 15364907, 19338303].
S-methyl-5-thio-alpha-D-ribose 1-phosphate(2-) is consumed under control of MRI1.
S-methyl-5-thio-D-ribulose 1-phosphate(2-) is consumed under control of APIP [PMID 24367089].
1-hydroxy-5-(methylthio)-3-oxopent-1-en-2-olate is consumed under control of ADI1 [PMID 17786183].
5-(methylsulfanyl)-2,3-dioxopentyl phosphate(2-) is consumed under control of ENOPH1 [PMID 15843022].
4-methylthio-2-oxobutanoate is used to produce 2-oxoglutaramate; L-methionine zwitterion [PMID 11443076].
2-oxoglutaramate is used to produce 4-methylthio-2-oxobutanoate, L-glutamine zwitterion; 2-oxoglutarate(2-), ammonium [PMID 319948, 894284, 3003502, 4436326, 5114531].
2-hydroxy-5-(methylsulfanyl)-3-oxopent-1-enyl phosphate is used to produce 1-hydroxy-5-(methylthio)-3-oxopent-1-en-2-olate.
L-methionine zwitterion is used to produce 4-methylthio-2-oxobutanoate, L-glutamine zwitterion.
L-glutamine zwitterion is used to produce 2-oxoglutaramate, L-methionine zwitterion.
S-methyl-5-thio-alpha-D-ribose 1-phosphate(2-) is used to produce S-methyl-5-thio-D-ribulose 1-phosphate(2-) [PMID 2543672, 19620624].
S-methyl-5-thio-D-ribulose 1-phosphate(2-) is used to produce 5-(methylsulfanyl)-2,3-dioxopentyl phosphate(2-) [PMID 2543672].
1-hydroxy-5-(methylthio)-3-oxopent-1-en-2-olate is used to produce 4-methylthio-2-oxobutanoate, formate [PMID 17786183].
5-(methylsulfanyl)-2,3-dioxopentyl phosphate(2-) is used to produce 2-hydroxy-5-(methylsulfanyl)-3-oxopent-1-enyl phosphate.
ADI1 controls production of 4-methylthio-2-oxobutanoate, formate [PMID 17786183].
APIP controls production of 5-(methylsulfanyl)-2,3-dioxopentyl phosphate(2-) [PMID 24367089].
ENOPH1 controls production of 2-hydroxy-5-(methylsulfanyl)-3-oxopent-1-enyl phosphate; 1-hydroxy-5-(methylthio)-3-oxopent-1-en-2-olate [PMID 15843022].
KYAT1 controls production of 2-oxoglutaramate [PMID 7883047]; L-methionine zwitterion.
MRI1 controls production of S-methyl-5-thio-D-ribulose 1-phosphate(2-).
4-methylthio-2-oxobutanoate reacts with L-glutamine zwitterion.
2-oxoglutaramate reacts with L-methionine zwitterion.

Genes (5): ADI1, APIP, ENOPH1, KYAT1, MRI1
Small molecules (12): 1-hydroxy-5-(methylthio)-3-oxopent-1-en-2-olate; 2-hydroxy-5-(methylsulfanyl)-3-oxopent-1-enyl phosphate; 2-oxoglutaramate; 2-oxoglutarate(2-); 4-methylthio-2-oxobutanoate; 5-(methylsulfanyl)-2,3-dioxopentyl phosphate(2-); L-glutamine zwitterion; L-methionine zwitterion; S-methyl-5-thio-D-ribulose 1-phosphate(2-); S-methyl-5-thio-alpha-D-ribose 1-phosphate(2-); ammonium; formate